Herrgård2008_MetabolicNetwork_Yeast (BioModels MODEL0072364382): Arginine and Proline Metabolism
Organism: Saccharomyces cerevisiae
37 reactions.

1. amidase
   4-Guanidinobutanamide + H2O <=> 4-Guanidinobutanoate + Ammonium  (cytoplasm)

2. amidase, EC 3.5.1.4
   4-Guanidinobutanamide + H2O <=> 4-Guanidinobutanoate + Ammonium  (cytoplasm)

3. carbamoyl-phosphate synthase (glutamine-hydrolysing), EC 6.3.5.5
   2 ATP + L-Glutamine + H2O + Bicarbonate <=> 2 ADP + Carbamoyl phosphate + L-Glutamate + 2 H+ + Phosphate  (cytoplasm)

4. ornithine carbamoyltransferase, EC 2.1.3.3
   Carbamoyl phosphate + Ornithine <=> L-Citrulline + H+ + Phosphate  (cytoplasm)

5. argininosuccinate synthase, EC 6.3.4.5
   L-Aspartate + ATP + L-Citrulline <=> AMP + N(omega)-(L-Arginino)succinate + H+ + Diphosphate  (cytoplasm)

6. argininosuccinate lyase, EC 4.3.2.1
   N(omega)-(L-Arginino)succinate <=> L-Arginine + Fumarate  (cytoplasm)

7. arginase, EC 3.5.3.1
   L-Arginine + H2O <=> Ornithine + Urea  (cytoplasm)

8. Ornithine Decarboxylase, EC 4.1.1.17
   H+ + Ornithine <=> CO2 + Putrescine  (cytoplasm)

9. spermidine synthase, EC 2.5.1.16
   S-Adenosylmethioninamine + Putrescine <=> 5-Methylthioadenosine + H+ + Spermidine  (cytoplasm)

10. deoxyhypusine synthase, cytosolic/mitochondrial, EC 2.5.1.46
   H2O [cytoplasm] + Spermidine [cytoplasm] + Ubiquinone-6 [mitochondrion] <=> 1,3-Diaminopropane [cytoplasm] + 4-Aminobutanal [cytoplasm] + Ubiquinol-6 [mitochondrion]

11. spermine synthase, EC 2.5.1.22
   S-Adenosylmethioninamine + Spermidine <=> 5-Methylthioadenosine + H+ + Spermine  (cytoplasm)

12. ornithine transaminase, EC 2.6.1.13
   2-Oxoglutarate + Ornithine <=> L-Glutamate + L-Glutamate 5-semialdehyde  (cytoplasm)

13. L-erythro-4-Hydroxyglutamate:2-oxoglutarate aminotransferase, EC 2.6.1.1
   2-Oxoglutarate + L-erythro-4-Hydroxyglutamate <=> 4-Hydroxy-2-oxoglutarate + L-Glutamate  (cytoplasm)

14. glutamate 5-kinase
   ATP + L-Glutamate <=> ADP + L-Glutamate 5-phosphate  (cytoplasm)

15. glutamate-5-semialdehyde dehydrogenase, EC 1.2.1.41
   L-Glutamate 5-phosphate + H+ + NADPH <=> L-Glutamate 5-semialdehyde + NADP+ + Phosphate  (cytoplasm)

16. L-glutamate 5-semialdehyde dehydratase
   L-Glutamate 5-semialdehyde <=> 1-Pyrroline-5-carboxylate + H+ + H2O  (cytoplasm)

17. pyrroline-5-carboxylate reductase, EC 1.5.1.2
   1-Pyrroline-5-carboxylate + 2 H+ + NADPH <=> NADP+ + L-Proline  (cytoplasm)

18. glutamate-5-semialdehyde dehydrogenase, EC 1.2.1.41
   L-Glutamate 5-phosphate + H+ + NADH <=> L-Glutamate 5-semialdehyde + NAD+ + Phosphate  (cytoplasm)

19. glutamate 5-kinase, EC 2.7.2.11
   ATP + L-Glutamate <=> ADP + L-Glutamate 5-phosphate  (cytoplasm)

20. carbamoyl-phosphate synthase (glutamine-hydrolysing), EC 6.3.5.5
   2 ATP + L-Glutamine + H2O + Bicarbonate <=> 2 ADP + Carbamoyl phosphate + L-Glutamate + 2 H+ + Phosphate  (cytoplasm)

21. L-erythro-4-Hydroxyglutamate:2-oxoglutarate aminotransferase, peroxisomal, EC 2.6.1.1
   2-Oxoglutarate + L-erythro-4-Hydroxyglutamate <=> 4-Hydroxy-2-oxoglutarate + L-Glutamate  (peroxisome)

22. L-glutamate 5-semialdehyde dehydratase,, mitochondrial
   L-Glutamate 5-semialdehyde <=> 1-Pyrroline-5-carboxylate + H+ + H2O  (mitochondrion)

23. proline oxidase (NAD), mitochondrial, EC 1.5.99.8
   NAD+ + L-Proline <=> 1-Pyrroline-5-carboxylate + 2 H+ + NADH  (mitochondrion)

24. L-hydroxyproline reductase (NAD), EC 1.5.1.2
   L-1-Pyrroline-3-hydroxy-5-carboxylate + 2 H+ + NADH <=> trans-4-Hydroxy-L-proline + NAD+  (cytoplasm)

25. L-hydroxyproline reductase (NADP), EC 1.5.1.2
   L-1-Pyrroline-3-hydroxy-5-carboxylate + 2 H+ + NADPH <=> trans-4-Hydroxy-L-proline + NADP+  (cytoplasm)

26. L-hydroxyproline dehydrogenase (NAD), mitochondrial, EC 1.5.1.12
   trans-4-Hydroxy-L-proline + NAD+ <=> L-1-Pyrroline-3-hydroxy-5-carboxylate + 2 H+ + NADH  (mitochondrion)

27. L-hydroxyproline dehydrogenase (NADP), mitochondrial, EC 1.5.1.12
   trans-4-Hydroxy-L-proline + NADP+ <=> L-1-Pyrroline-3-hydroxy-5-carboxylate + 2 H+ + NADPH  (mitochondrion)

28. L-1-pyrroline-3-hydroxy-5-carboxylate dehydrogenase, EC 1.5.1.12
   L-1-Pyrroline-3-hydroxy-5-carboxylate + 2 H2O + NAD+ <=> L-erythro-4-Hydroxyglutamate + H+ + NADH  (mitochondrion)

29. L-4-hydroxyglutamate semialdehyde dehydrogenase, mitochondrial, EC 1.5.1.12
   L-4-Hydroxyglutamate semialdehyde + H2O + NAD+ <=> L-erythro-4-Hydroxyglutamate + 2 H+ + NADH  (mitochondrion)

30. L-erythro-4-Hydroxyglutamate:2-oxoglutarate aminotransferase, mitochondrial, EC 2.6.1.1
   2-Oxoglutarate + L-erythro-4-Hydroxyglutamate <=> 4-Hydroxy-2-oxoglutarate + L-Glutamate  (mitochondrion)

31. N-acteylglutamate synthase, mitochondrial, EC 2.3.1.35
   Acetyl-CoA + L-Glutamate <=> N-Acetyl-L-glutamate + CoA + H+  (mitochondrion)

32. acetylglutamate kinase, mitochondrial, EC 1.2.1.38
   N-Acetyl-L-glutamate + ATP <=> N-Acetyl-L-glutamyl 5-phosphate + ADP  (mitochondrion)

33. N-acetyl-g-glutamyl-phosphate reductase, mitochondrial, EC 1.2.1.38
   N-Acetyl-L-glutamyl 5-phosphate + H+ + NADPH <=> N-Acetyl-L-glutamate 5-semialdehyde + NADP+ + Phosphate  (mitochondrion)

34. acteylornithine transaminase, mitochondrial, EC 2.6.1.11
   N-Acetyl-L-glutamate 5-semialdehyde + L-Glutamate <=> N2-Acetyl-L-ornithine + 2-Oxoglutarate  (mitochondrion)

35. ornithine transacetylase, mitochondrial, EC 2.3.1.35
   N2-Acetyl-L-ornithine + L-Glutamate <=> N-Acetyl-L-glutamate + Ornithine  (mitochondrion)

36. N-acteylglutamate synthase, mitochondrial
   Acetyl-CoA + L-Glutamate <=> N-Acetyl-L-glutamate + CoA + H+  (mitochondrion)

37. L-1-Pyrroline-3-hydroxy-5-carboxylate spontaneous conversion to L-4-Hydroxyglutamate semialdehyde, mitochondrial
   L-1-Pyrroline-3-hydroxy-5-carboxylate + H+ + H2O <=> L-4-Hydroxyglutamate semialdehyde  (mitochondrion)